UDP-N-acetylglucosamine-lysosomal-enzyme
KEGG ortholog K08239
Symbol: GNPTAB
EC: 2.7.8.17

[Pathways]
* Lysosome (map04142)

[Diseases]
* Mucolipidosis II (H00143)
* Mucolipidosis III (H02130)

[Functional classification]
* Enzymes > 2. Transferases > 2.7  Transferring phosphorus-containing groups > 2.7.8  Transferases for other substituted phosphate groups > 2.7.8.17  UDP-N-acetylglucosamine---lysosomal-enzyme N-acetylglucosaminephosphotransferase

[Genes in model organisms]
* Homo sapiens (human): GNPTAB
* Mus musculus (house mouse): Gnptab
* Drosophila melanogaster (fruit fly): Gnptab
* Rattus norvegicus (rat): Gnptab
* Danio rerio (zebrafish): gnptab

[Cross-references]
* GO: 0003976

[References]
* Tiede S et al. Mucolipidosis II is caused by mutations in GNPTA encoding the alpha/beta GlcNAc-1-phosphotransferase. Nat Med 11:1109-12 (2005) doi:10.1038/nm1305
* Qian Y et al. Functions of the alpha, beta, and gamma subunits of UDP-GlcNAc:lysosomal enzyme N-acetylglucosamine-1-phosphotransferase. J Biol Chem 285:3360-70 (2010) doi:10.1074/jbc.M109.068650
